Caption: Targeting Notch signaling pathway. (A) Mechanism of action of notch pathway inhibitors. (B) Structure optimization process of compound 42. (C) Chemical structures of CB-103
Paper: Emerging opportunities to treat drug-resistant breast cancer: Discovery of novel small-molecule inhibitors against different targets. Ruixian Chen, et al. Front Pharmacol. 2025;16(NA). PMC12425923, F10
Pathway figure: Targeting Notch signaling pathway
